TNFSF13B: innate immunity interactions
Curated in InnateDB. Organism: Homo sapiens.

Complex of 3 interactors (physical association; TNFSF13B dna). electrophoretic mobility supershift assay, monocyte, histiocytic lymphoma cell, PMID 17823304; electrophoretic mobility supershift assay, monocyte, histiocytic lymphoma cell, PMID 17900530
TNFRSF13C interacts with TNFSF13B (physical association). surface plasmon resonance, PMID 12571250
TNFSF13 interacts with TNFSF13B (physical association). anti tag coimmunoprecipitation, embryonic kidney cell line, PMID 12370363; affinity chromatography technology, PMID 12370363
TNFSF13B interacts with CD40 (transcriptional regulation). chromatin immunoprecipitation assays, B cell, diffuse large B-cell lymphoma cell, PMID 16644731; electrophoretic mobility supershift assay, B cell, diffuse large B-cell lymphoma cell, PMID 16644731
TNFSF13B interacts with TNFRSF17 (physical association). surface plasmon resonance, PMID 12571250; affinity chromatography technology, PMID 10908663
TNFSF13B physically interacts with CD40 (physical interaction; TNFSF13B dna). chromatin immunoprecipitation assays, B cell, B-cell lymphoma cell, PMID 17567982
TNFSF13B physically interacts with REL (physical interaction; TNFSF13B dna). chromatin immunoprecipitation assays, B cell, B-cell lymphoma cell, PMID 17567982